MIR3176 (Homo sapiens): relations recorded in Comparative Toxicogenomics Database
Pathway Commons computed the links between genes from records about chemicals. Many just mean that two genes share a chemical or a treatment in the cited papers.

MIR3176 has its expression controlled by NAT10 [PMID 35877022].